tRNA charging in Saccharomyces cerevisiae S288C
Subsystem of iMM904, a genome-scale metabolic model of Saccharomyces cerevisiae S288C. It holds 35 reactions and 37 genes.

1. Alanyl-tRNA synthetase (ALATRS), EC 6.1.1.7
   L-Alanine + ATP + TRNA(Ala) → L-Alanyl-tRNA(Ala) + AMP + Diphosphate  (cytosol)
   Genes: ALA1 [YOR335C]
   MetaNetX MNXR95701

2. Arginyl-tRNA synthetase (ARGTRS), EC 6.1.1.19
   L-Arginine + ATP + TRNA(Arg) → AMP + L-Arginyl-tRNA(Arg) + Diphosphate  (cytosol)
   Genes: YDR341C
   KEGG R03646; MetaNetX MNXR95950

3. Arginyl tRNA synthetase  mitochondrial (ARGTRSm), EC 6.1.1.19
   L-Arginine + ATP + TRNA(Arg) → AMP + L-Arginyl-tRNA(Arg) + Diphosphate  (mitochondria)
   Genes: MSR1 [YHR091C]
   KEGG R03646; MetaNetX MNXR95950

4. Asparaginyl-tRNA synthetase (ASNTRS), EC 6.1.1.22
   L-Asparagine + ATP + TRNA Asn → AMP + L-Asparaginyl-tRNA(Asn) + Diphosphate  (cytosol)
   Genes: DED81 [YHR019C]
   KEGG R03648; MetaNetX MNXR96064

5. Asparaginyl tRNA synthetase  miotchondrial (ASNTRSm), EC 6.1.1.22
   L-Asparagine + ATP + TRNA Asn → AMP + L-Asparaginyl-tRNA(Asn) + Diphosphate  (mitochondria)
   Genes: SLM5 [YCR024C]
   KEGG R03648; MetaNetX MNXR96064

6. Aspartyl-tRNA synthetase (ASPTRS), EC 6.1.1.12, 6.1.1.23
   L-Aspartate + ATP + TRNA(Asp) → AMP + L-Aspartyl-tRNA(Asp) + Diphosphate  (cytosol)
   Genes: DPS1 [YLL018C]
   KEGG R05577; MetaNetX MNXR96101

7. Aspartyl tRNA synthetase  mitochondrial (ASPTRSm), EC 6.1.1.12, 6.1.1.23
   L-Aspartate + ATP + TRNA(Asp) → AMP + L-Aspartyl-tRNA(Asp) + Diphosphate  (mitochondria)
   Genes: MSD1 [YPL104W]
   KEGG R05577; MetaNetX MNXR96101

8. Cysteinyl-tRNA synthetase (CYSTRS), EC 6.1.1.16, 6.1.1.15
   ATP + L-Cysteine + TRNA(Cys) → AMP + L-Cysteinyl-tRNA(Cys) + Diphosphate  (cytosol)
   Genes: CRS1 [YNL247W]
   KEGG R03650; MetaNetX MNXR97018

9. Glutamyl-tRNA synthetase (GLUTRS), EC 6.1.1.17, 6.1.1.24
   ATP + L-Glutamate + TRNA (Glu) → AMP + L-Glutamyl-tRNA(Glu) + Diphosphate  (cytosol)
   Genes: GUS1 [YGL245W]
   KEGG R05578; MetaNetX MNXR100295

10. Glutamyl tRNA synthetase  mitochondrial (GLUTRSm), EC 6.1.1.17, 6.1.1.24
   ATP + L-Glutamate + TRNA (Glu) → AMP + L-Glutamyl-tRNA(Glu) + Diphosphate  (mitochondria)
   Genes: MSE1 [YOL033W]
   KEGG R05578; MetaNetX MNXR100295

11. Glycyl-tRNA synthetase (GLYTRS), EC 6.1.1.14
   ATP + Glycine + TRNA(Gly) → AMP + Glycyl-tRNA(Gly) + Diphosphate  (cytosol)
   Genes: GRS1 [YBR121C] or GRS2 [YPR081C]
   KEGG R03654; MetaNetX MNXR100365

12. Glutaminyl-tRNA synthetase (GLNTRS), EC 6.1.1.18
   ATP + L-Glutamine + TRNA(Gln) → AMP + L-Glutaminyl-tRNA(Gln) + Diphosphate  (cytosol)
   Genes: GLN4 [YOR168W]
   KEGG R03652; MetaNetX MNXR100257

13. Histidyl-tRNA synthetase (HISTRS), EC 6.1.1.21
   ATP + L-Histidine + TRNA(His) → AMP + L-Histidyl-tRNA(His) + Diphosphate  (cytosol)
   Genes: HTS1 [YPR033C]
   KEGG R03655; MetaNetX MNXR100643

14. Histidyl tRNA synthetase  mitochondrial (HISTRSm), EC 6.1.1.21
   ATP + L-Histidine + TRNA(His) → AMP + L-Histidyl-tRNA(His) + Diphosphate  (mitochondria)
   Genes: HTS1 [YPR033C]
   KEGG R03655; MetaNetX MNXR100643

15. Leucyl-tRNA synthetase (LEUTRS), EC 6.1.1.4
   ATP + L-Leucine + TRNA(Leu) → AMP + L-Leucyl-tRNA(Leu) + Diphosphate  (cytosol)
   Genes: CDC60 [YPL160W]
   KEGG R03657; MetaNetX MNXR101053

16. Leucyl tRNA synthetase  mitochondrial (LEUTRSm), EC 6.1.1.4
   ATP + L-Leucine + TRNA(Leu) → AMP + L-Leucyl-tRNA(Leu) + Diphosphate  (mitochondria)
   Genes: NAM2 [YLR382C]
   KEGG R03657; MetaNetX MNXR101053

17. Isoleucyl-tRNA synthetase (ILETRS), EC 6.1.1.5
   ATP + L-Isoleucine + TRNA(Ile) → AMP + L-Isoleucyl-tRNA(Ile) + Diphosphate  (cytosol)
   Genes: ILS1 [YBL076C]
   KEGG R03656; MetaNetX MNXR100820

18. Isoleucyl tRNA synthetase  mitochondrial (ILETRSm), EC 6.1.1.5
   ATP + L-Isoleucine + TRNA(Ile) → AMP + L-Isoleucyl-tRNA(Ile) + Diphosphate  (mitochondria)
   Genes: ISM1 [YPL040C]
   KEGG R03656; MetaNetX MNXR100820

19. Lysyl-tRNA synthetase (LYSTRS), EC 6.1.1.6
   ATP + L-Lysine + TRNA(Lys) → AMP + L-Lysine-tRNA (Lys) + Diphosphate  (cytosol)
   Genes: KRS1 [YDR037W]
   KEGG R03658; MetaNetX MNXR101264

20. Lysyl tRNA synthetase  mitochondrial (LYSTRSm), EC 6.1.1.6
   ATP + L-Lysine + TRNA(Lys) → AMP + L-Lysine-tRNA (Lys) + Diphosphate  (mitochondria)
   Genes: MSK1 [YNL073W]
   KEGG R03658; MetaNetX MNXR101264

21. Methionyl-tRNA synthetase (METTRS), EC 6.1.1.10
   ATP + L-Methionine + TRNA(Met) → AMP + L-Methionyl-tRNA (Met) + Diphosphate  (cytosol)
   Genes: MES1 [YGR264C]
   KEGG R03659; MetaNetX MNXR101488

22. Methionyl tRNA synthetase  mitochondrial (METTRSm), EC 6.1.1.10
   ATP + L-Methionine + TRNA(Met) → AMP + L-Methionyl-tRNA (Met) + Diphosphate  (mitochondria)
   Genes: MSM1 [YGR171C]
   KEGG R03659; MetaNetX MNXR101488

23. Methionyl tRNA formyltransferase  mitochondrial (FMETTRSm), EC 2.1.2.9
   10-Formyltetrahydrofolate + L-Methionyl-tRNA (Met) → N-Formylmethionyl-tRNA + H+ + 5,6,7,8-Tetrahydrofolate  (mitochondria)
   Genes: FMT1 [YBL013W]
   KEGG R03940; MetaNetX MNXR99604

24. Phenylalanyl-tRNA synthetase (PHETRS), EC 6.1.1.20
   ATP + L-Phenylalanine + TRNA(Phe) → AMP + L-Phenylalanyl-tRNA(Phe) + Diphosphate  (cytosol)
   Genes: FRS2 [YFL022C] and FRS1 [YLR060W]
   KEGG R03660; MetaNetX MNXR102634

25. Phenylalanyl tRNA synthetase  mitochondrial (PHETRSm), EC 6.1.1.20
   ATP + L-Phenylalanine + TRNA(Phe) → AMP + L-Phenylalanyl-tRNA(Phe) + Diphosphate  (mitochondria)
   Genes: MSF1 [YPR047W]
   KEGG R03660; MetaNetX MNXR102634

26. Prolyl-tRNA synthetase (PROTRS), EC 6.1.1.15
   ATP + L-Proline + TRNA(Pro) → AMP + Diphosphate + L-Prolyl-tRNA(Pro)  (cytosol)
   Genes: AIM10 [YER087W] or YHR020W
   KEGG R03661; MetaNetX MNXR103208

27. Seryl-tRNA synthetase (SERTRS), EC 6.1.1.11
   ATP + L-Serine + TRNA(Ser) → AMP + Diphosphate + L-Seryl-tRNA(Ser)  (cytosol)
   Genes: DIA4 [YHR011W] or SES1 [YDR023W]
   KEGG R03662; MetaNetX MNXR104350

28. Threonyl-tRNA synthetase (THRTRS), EC 6.1.1.3
   ATP + L-Threonine + TRNA(Thr) → AMP + Diphosphate + L-Threonyl-tRNA(Thr)  (cytosol)
   Genes: THS1 [YIL078W]
   KEGG R03663; MetaNetX MNXR104848

29. Threonyl tRNA synthetase  mitochondrial (THRTRSm), EC 6.1.1.3
   ATP + L-Threonine + TRNA(Thr) → AMP + Diphosphate + L-Threonyl-tRNA(Thr)  (mitochondria)
   Genes: MST1 [YKL194C]
   KEGG R03663; MetaNetX MNXR104848

30. Valyl-tRNA synthetase (VALTRS), EC 6.1.1.9
   ATP + TRNA(Val) + L-Valine → AMP + Diphosphate + L-Valyl-tRNA(Val)  (cytosol)
   Genes: VAS1 [YGR094W]
   KEGG R03665; MetaNetX MNXR105186

31. Valyl tRNA synthetase  mitochondrial (VALTRSm), EC 6.1.1.9
   ATP + TRNA(Val) + L-Valine → AMP + Diphosphate + L-Valyl-tRNA(Val)  (mitochondria)
   Genes: VAS1 [YGR094W]
   KEGG R03665; MetaNetX MNXR105186

32. Tryptophanyl-tRNA synthetase (TRPTRS), EC 6.1.1.2
   ATP + TRNA(Trp) + L-Tryptophan → AMP + Diphosphate + L-Tryptophanyl-tRNA(Trp)  (cytosol)
   Genes: WRS1 [YOL097C]
   KEGG R03664; MetaNetX MNXR104948

33. Tryptophanyl tRNA synthetase  mitochondrial (TRPTRSm), EC 6.1.1.2
   ATP + TRNA(Trp) + L-Tryptophan → AMP + Diphosphate + L-Tryptophanyl-tRNA(Trp)  (mitochondria)
   Genes: MSW1 [YDR268W]
   KEGG R03664; MetaNetX MNXR104948

34. Tyrosyl-tRNA synthetase (TYRTRS), EC 6.1.1.1
   ATP + TRNA(Tyr) + L-Tyrosine → AMP + Diphosphate + L-Tyrosyl-tRNA(Tyr)  (cytosol)
   Genes: TYS1 [YGR185C]
   KEGG R02918; MetaNetX MNXR105001

35. Tyrosyl tRNA synthetase  mitochondrial (TYRTRSm), EC 6.1.1.1
   ATP + TRNA(Tyr) + L-Tyrosine → AMP + Diphosphate + L-Tyrosyl-tRNA(Tyr)  (mitochondria)
   Genes: MSY1 [YPL097W]
   KEGG R02918; MetaNetX MNXR105001

Genes: ALA1, YDR341C, MSR1, DED81, SLM5, DPS1, MSD1, CRS1, GUS1, MSE1, GRS1, GRS2, GLN4, FMT1, HTS1, CDC60, NAM2, ILS1, ISM1, KRS1, MSK1, MES1, MSM1, FRS2, FRS1, MSF1, AIM10, YHR020W, DIA4, SES1, THS1, MST1, VAS1, WRS1, MSW1, TYS1, MSY1